Regulon: UPC2 regulon
Organism: Candida parapsilosis CDC317
Source: YEASTRACT+
Targets: 1693 genes: 0 with DNA binding evidence, 1693 with expression evidence, 0 with both
Sign: positive means that the factor raises the gene's expression
Systematic name: CPAR2_207280

RNA-seq - wt vs TF mutant (indirect evidence; PMID 22192698). Strain CDC317. Condition: Hypoxia. Genes positively regulated (5):
5.8S-rRNA, CPAR2_202420, CPAR2_300630, RBT51, CPAR2_701820

RNA-seq - wt vs TF mutant (indirect evidence; PMID 22192698). Strain CDC317. Condition: Hypoxia. Genes negatively regulated (4):
CPAR2_100770, CPAR2_200930, CPAR2_704060, CPAR2_806060

Microarray analysis - wt vs TF mutant (indirect evidence; PMID 22192698). Strain CDC317. Condition: Hypoxia. Genes negatively regulated (2):
CPAR2_210660, CPAR2_806060

RT-PCR - wt vs TF mutant (indirect evidence; PMID 28196695). Strain CDC317. Condition: YPD growth, 30ºC. Genes positively regulated (6):
ERG3, CPAR2_109890, ERG6, ERG4, ERG25, ERG11

RT-PCR - wt vs TF mutant (indirect evidence; PMID 28196695). Strain CDC317. Condition: YPD 30.C. Genes positively regulated (6):
ERG3, ERG2, ERG6, ERG4, ERG25, ERG11

RT-qPCR (WT vs TF mutant) (indirect evidence; PMID 28196695). Strain BC014. Condition: YPD medium at 30.C until reaching an OD600 ranging between 0.6 and 0.18. Genes positively regulated (1):
ERG3

RT-qPCR (WT vs TF mutant) (indirect evidence; PMID 28196695). Strain BC014. Condition: YPD medium at 30.C until reaching an OD600 ranging between 0.6 and 0.17. Genes positively regulated (1):
ERG2

RT-qPCR (WT vs TF mutant) (indirect evidence; PMID 28196695). Strain BC014. Condition: YPD medium at 30.C until reaching an OD600 ranging between 0.6 and 0.16. Genes positively regulated (1):
ERG6

RT-qPCR (WT vs TF mutant) (indirect evidence; PMID 28196695). Strain BC014. Condition: YPD medium at 30.C until reaching an OD600 ranging between 0.6 and 0.19. Genes positively regulated (1):
ERG4

RT-qPCR (WT vs TF mutant) (indirect evidence; PMID 28196695). Strain BC014. Condition: YPD medium at 30.C until reaching an OD600 ranging between 0.6 and 0.15. Genes positively regulated (1):
ERG25

RT-qPCR (WT vs TF mutant) (indirect evidence; PMID 28196695). Strain BC014. Condition: YPD medium at 30.C until reaching an OD600 ranging between 0.6 and 0.14. Genes positively regulated (1):
ERG11

Microarray analysis - WT vs TF Deletion (indirect evidence; PMID 22192698). Strain CLIB214. Condition: Grown in YPD at atmospheric oxygen for 3.5 h and then transferred to 1% O2 for an additional 2 h. Transcription factor gene deletion. Genes negatively regulated (805):
AAC1, ACO1, AOX2, ARG1, ARG5,6, ATP1, CAT8, COX15, COX4, CPAR2_100030, CPAR2_100220, CPAR2_100290, CPAR2_100490, CPAR2_100530, CPAR2_100650, CPAR2_100690, CPAR2_100720, CPAR2_100750, CPAR2_100830, CPAR2_101030, CPAR2_101060, CPAR2_101180, CPAR2_101240, CPAR2_101260, CPAR2_101330,
CPAR2_101350, CPAR2_101400, CPAR2_101410, CPAR2_101440, CPAR2_101490, CPAR2_101510, CPAR2_101520, CPAR2_101570, CPAR2_101670, CPAR2_101680, CPAR2_101770, CPAR2_101870, CPAR2_101960, CPAR2_102000, CPAR2_102030, CPAR2_102140, CPAR2_102250, CPAR2_102330, CPAR2_102350, CPAR2_102470, CPAR2_102590, CPAR2_102600, SAP9, CPAR2_102750, CPAR2_102780,
CPAR2_102810, CPAR2_102930, CPAR2_103260, CPAR2_103270, CPAR2_103310, CPAR2_103460, CPAR2_103530, CPAR2_103610, CPAR2_103620, CPAR2_103650, CPAR2_103660, CPAR2_103770, CPAR2_103840, CPAR2_103910, CPAR2_103940, CPAR2_104130, CPAR2_104150, CPAR2_104210, CPAR2_104290, CPAR2_104300, CPAR2_104330, CPAR2_104360, CPAR2_104540, CPAR2_104620, CPAR2_104630,
CPAR2_104700, CPAR2_105050, CPAR2_105070, CPAR2_105150, CPAR2_105670, CPAR2_105860, CPAR2_105900, CPAR2_105990, CPAR2_106080, CPAR2_106090, CPAR2_106100, CPAR2_106200, CPAR2_106210, CPAR2_106260, CPAR2_106280, FKS1, CPAR2_106450, CPAR2_106520, CPAR2_106530, CPAR2_106580, CPAR2_106740, CPAR2_106880, CPAR2_106900, CPAR2_107070, CPAR2_107240,
CPAR2_107270, CPAR2_107300, CPAR2_107350, CPAR2_107450, CPAR2_107490, CPAR2_107580, CPAR2_107720, CPAR2_107850, CPAR2_107890, CPAR2_107910, CPAR2_108180, CPAR2_108240, CPAR2_108430, CPAR2_108460, CPAR2_108470, CPAR2_108490, CPAR2_108770, CPAR2_108860, CPAR2_108870, CPAR2_108910, CPAR2_109200, CPAR2_109210, CPAR2_109220, CPAR2_109260, CPAR2_109280,
CPAR2_109400, CPAR2_109510, CPAR2_109600, PHR2, CPAR2_109800, CPAR2_109840, CPAR2_109860, CPAR2_109970, CPAR2_110150, CPAR2_110190, CPAR2_110200, CPAR2_110220, CPAR2_110300, CPAR2_110420, CPAR2_110430, CPAR2_200290, PGA1, CPAR2_200420, CPAR2_200520, CPAR2_200570, CPAR2_200690, CPAR2_200770, CPAR2_200920, CPAR2_200980, CPAR2_201000,
CPAR2_201010, CPAR2_201020, CPAR2_201110, CPAR2_201150, CPAR2_201170, CPAR2_201200, CPAR2_201210, CPAR2_201350, CPAR2_201370, CPAR2_201510, CPAR2_201760, CPAR2_201770, CPAR2_201810, CPAR2_201840, CPAR2_201910, CPAR2_201920, CPAR2_201930, CPAR2_201980, CPAR2_201990, CPAR2_202000, CPAR2_202450, CPAR2_202470, CPAR2_202610, CPAR2_202760, CPAR2_202800,
CPAR2_202920, CPAR2_202980, CPAR2_203300, CPAR2_203350, CPAR2_203440, CPAR2_203450, CPAR2_203540, CPAR2_203580, CPAR2_203710, CPAR2_203720, CPAR2_203730, CPAR2_203880, CPAR2_203940, CPAR2_204040, CPAR2_204120, CPAR2_204150, CPAR2_204160, CPAR2_204170, CPAR2_204180, CPAR2_204270, CPAR2_204300, CPAR2_204320, CPAR2_204330, CPAR2_204370, CPAR2_204440,
CPAR2_204580, CPAR2_204610, CPAR2_204990, CPAR2_205000, CPAR2_205050, CPAR2_205060, CPAR2_205070, CPAR2_205280, CPAR2_205290, CPAR2_205380, CPAR2_205680, CPAR2_205690, CPAR2_205780, CPAR2_205830, CPAR2_205960, CPAR2_206280, CPAR2_206390, CPAR2_206490, CPAR2_206560, CPAR2_206570, CPAR2_206630, CPAR2_206810, CPAR2_206950, CPAR2_207000, CPAR2_207050,
CPAR2_207180, CPAR2_207480, CPAR2_207520, CPAR2_207690, CPAR2_207740, CPAR2_207750, CPAR2_207780, CPAR2_207800, CPAR2_207810, CPAR2_207830, CPAR2_207860, CPAR2_208140, CPAR2_208520, CPAR2_208550, CPAR2_208580, CPAR2_208590, CPAR2_208670, CPAR2_208680, CPAR2_208730, CPAR2_208740, PUT3, CPAR2_208800, CPAR2_209060, CPAR2_209300, CPAR2_209470,
CPAR2_209610, CPAR2_209670, CPAR2_209680, CPAR2_209770, CPAR2_209830, CPAR2_209880, CPAR2_209930, CPAR2_210050, CPAR2_210070, CPAR2_210080, CPAR2_210200, CPAR2_210230, CPAR2_210350, CPAR2_210360, CPAR2_210370, CPAR2_210400, CPAR2_210460, CPAR2_210500, CPAR2_210690, CPAR2_210700, CPAR2_210710, CPAR2_210780, CPAR2_210810, CPAR2_210900, CPAR2_210960,
CPAR2_211240, CPAR2_211260, CPAR2_211270, CPAR2_211290, CPAR2_211420, CPAR2_211470, CPAR2_211490, CPAR2_211560, CPAR2_211570, CPAR2_211640, CPAR2_211760, CPAR2_211770, CPAR2_211920, CPAR2_212110, CPAR2_212240, CPAR2_212360, CPAR2_212400, CPAR2_212430, CPAR2_212600, CPAR2_212900, CPAR2_213260, CPAR2_213390, CPAR2_213510, CPAR2_213530, CPAR2_213560,
CPAR2_213600, CPAR2_213670, CPAR2_213850, CPAR2_213960, CPAR2_213980, CPAR2_214010, CPAR2_214090, CPAR2_214150, CPAR2_300190, CPAR2_300220, CPAR2_300250, CPAR2_300360, CPAR2_300510, CPAR2_300560, CPAR2_300570, CPAR2_300790, CPAR2_300840, CPAR2_301430, CPAR2_301440, CPAR2_301450, SSR1, CPAR2_301570, CPAR2_301600, CPAR2_301620, CPAR2_301860,
CPAR2_301990, CPAR2_302070, PHR1, CPAR2_302170, CPAR2_302230, CPAR2_302250, CPAR2_302340, CPAR2_302460, CPAR2_302570, CPAR2_302950, CPAR2_302960, CPAR2_302990, CPAR2_303010, CPAR2_303040, CPAR2_303050, CPAR2_303070, CPAR2_303090, CPAR2_303110, CPAR2_303400, CPAR2_303450, CPAR2_303470, CPAR2_303660, CPAR2_303720, CPAR2_303790, CPAR2_303820,
CPAR2_303840, CPAR2_303850, CPAR2_303910, CPAR2_304150, CPAR2_304160, CPAR2_400130, CPAR2_400140, CPAR2_400190, CPAR2_400200, CPAR2_400240, CPAR2_400250, CPAR2_400410, CPAR2_400420, CPAR2_400470, CPAR2_400610, CPAR2_400850, CRH11, CPAR2_400870, PGA53, CPAR2_401100, CPAR2_401110, CPAR2_401290, CPAR2_401300, CPAR2_401460, CPAR2_401480,
CPAR2_401490, CPAR2_401500, CPAR2_401560, CPAR2_401570, BGL2, CPAR2_401760, CPAR2_401930, CPAR2_401970, CPAR2_401990, CPAR2_402020, CPAR2_402070, CPAR2_402220, CPAR2_402270, CPAR2_402280, CPAR2_402420, CPAR2_402540, CPAR2_402770, CPAR2_402850, CPAR2_402860, CPAR2_402930, CPAR2_402990, CPAR2_403190, CPAR2_403370, CPAR2_403640, CPAR2_403670,
CPAR2_403820, CPAR2_403840, CPAR2_403910, CPAR2_403960, CPAR2_404060, CPAR2_404070, CPAR2_404110, CPAR2_404240, CPAR2_404550, CPAR2_404560, CPAR2_404570, CPAR2_404590, CPAR2_404660, CPAR2_404750, ALS6, CPAR2_404910, CPAR2_404920, CPAR2_404970, CPAR2_405000, CPAR2_405070, CPAR2_405140, CPAR2_405150, CPAR2_405180, CPAR2_405190, CPAR2_405210,
CPAR2_405270, CPAR2_405280, CPAR2_405300, CPAR2_405430, CPAR2_405480, CPAR2_405640, CPAR2_405710, CPAR2_405750, CPAR2_405780, CPAR2_405850, CPAR2_405960, CPAR2_406090, CPAR2_406100, CPAR2_406160, CPAR2_406210, CPAR2_406270, CPAR2_406530, CPAR2_406540, CPAR2_406770, CPAR2_406820, CPAR2_406910, CPAR2_406930, CPAR2_407030, CPAR2_407040, CPAR2_407190,
CPAR2_407200, CPAR2_407390, CPAR2_407450, CPAR2_407720, CPAR2_407750, CPAR2_407780, CPAR2_407860, CPAR2_407930, CPAR2_500310, CPAR2_500360, CPAR2_500390, CPAR2_500450, CPAR2_500470, CPAR2_500480, CPAR2_500520, CPAR2_500530, CPAR2_500620, CPAR2_500700, CPAR2_500730, CPAR2_500780, CPAR2_500870, CPAR2_500890, SAP10, CPAR2_501070, CPAR2_501180,
CPAR2_501320, CPAR2_501470, CPAR2_501500, CPAR2_501620, CPAR2_501860, CPAR2_501890, CPAR2_502000, CPAR2_502310, CPAR2_502450, CPAR2_502460, CPAR2_502500, CPAR2_502630, CPAR2_502640, CPAR2_502660, CPAR2_502870, CPAR2_502940, CPAR2_503030, CPAR2_503120, CPAR2_503140, UTR2, CPAR2_503250, CPAR2_503280, CPAR2_503420, CPAR2_503440, CPAR2_503480,
CPAR2_503620, CPAR2_503690, CPAR2_503720, CPAR2_503770, CPAR2_503800, CPAR2_503860, CPAR2_503870, CPAR2_503940, CPAR2_503970, CPAR2_504140, CPAR2_504220, CPAR2_600020, CPAR2_600080, CPAR2_600150, CPAR2_600260, CPAR2_600310, CPAR2_600370, CPAR2_600400, CPAR2_600510, CPAR2_600610, CPAR2_600650, CPAR2_600660, CPAR2_600790, CPAR2_600850, CPAR2_600930,
CPAR2_600950, CPAR2_600960, CPAR2_601150, CPAR2_601170, CPAR2_601230, CPAR2_601420, CPAR2_601520, CPAR2_601530, CPAR2_601540, CPAR2_601550, CPAR2_601620, CPAR2_601670, CPAR2_601700, CPAR2_601710, CPAR2_601720, CPAR2_601740, CPAR2_601800, CPAR2_601820, CPAR2_601850, CPAR2_601960, CPAR2_602040, CPAR2_602060, CPAR2_602120, CPAR2_602280, CPAR2_602410,
CPAR2_602510, CPAR2_602520, CPAR2_602730, CPAR2_602900, CPAR2_602960, CPAR2_603020, CPAR2_603030, CPAR2_603040, CPAR2_603050, CPAR2_603080, SUN41, CPAR2_603110, CPAR2_603280, CPAR2_603320, CPAR2_603350, CPAR2_603400, CPAR2_603450, CPAR2_603670, CPAR2_603700, CPAR2_603720, CPAR2_700180, CPAR2_700340, CPAR2_700430, CPAR2_700480, CPAR2_700600,
CPAR2_700750, CPAR2_700800, CPAR2_700810, CPAR2_700840, CPAR2_700930, CPAR2_700950, CPAR2_700960, CPAR2_701000, CPAR2_701040, CPAR2_701100, CPAR2_701130, CPAR2_701290, CPAR2_701380, CPAR2_701390, CPAR2_701420, CPAR2_701510, CPAR2_701590, CPAR2_701640, CPAR2_701650, CPAR2_701670, CPAR2_701830, CPAR2_701890, CPAR2_702040, CPAR2_702130, CPAR2_702250,
CPAR2_702480, CPAR2_702620, CPAR2_702630, CPAR2_702650, CPAR2_702680, CPAR2_702700, CPAR2_702710, SAP92, CPAR2_702750, CPAR2_702760, CPAR2_702980, CPAR2_703010, CPAR2_703070, CPAR2_703210, CPAR2_703410, CPAR2_703450, CPAR2_703590, CPAR2_703620, CPAR2_703880, CPAR2_704070, CPAR2_704080, CPAR2_704210, CPAR2_704260, CPAR2_704270, CPAR2_800020,
CPAR2_800150, CPAR2_800160, CPAR2_800200, GZF3, CPAR2_800340, CPAR2_800360, CPAR2_800460, CPAR2_800510, CPAR2_800520, CPAR2_800530, CPAR2_800630, CPAR2_800860, CPAR2_800870, CPAR2_801130, CPAR2_801140, CPAR2_801200, CPAR2_801310, CPAR2_801340, CPAR2_801570, CPAR2_801620, CPAR2_801640, CPAR2_801720, CPAR2_801770, CPAR2_801800, CPAR2_801940,
CPAR2_801990, CPAR2_802110, CPAR2_802270, CPAR2_802340, CPAR2_802350, CPAR2_802440, CPAR2_802500, CPAR2_802600, CPAR2_802660, CPAR2_802750, CPAR2_802840, CPAR2_802980, CPAR2_803090, CPAR2_803150, CPAR2_803240, CPAR2_803370, CPAR2_803450, CPAR2_803470, CPAR2_803490, CPAR2_803500, CPAR2_803550, CPAR2_803570, CPAR2_803590, CPAR2_803640, CPAR2_803740,
CPAR2_803750, CPAR2_803820, CPAR2_803850, CPAR2_804150, CPAR2_804330, CPAR2_804400, CPAR2_804520, CPAR2_804560, CPAR2_804590, CPAR2_804640, CPAR2_804770, CPAR2_804780, CPAR2_804860, CPAR2_804980, CPAR2_804990, CPAR2_805000, CPAR2_805030, CPAR2_805040, CPAR2_805340, CPAR2_805430, CPAR2_805500, CPAR2_805590, CPAR2_805600, CPAR2_805650, CPAR2_805680,
CPAR2_805700, CPAR2_805710, CPAR2_805800, CPAR2_805830, CPAR2_805860, CPAR2_805890, CPAR2_805930, CPAR2_805990, CPAR2_806010, CPAR2_806050, CPAR2_806140, CPAR2_806310, CPAR2_806380, CPAR2_806480, PIR1, CPAR2_806500, CPAR2_806550, CPAR2_806620, CPAR2_806710, CPAR2_806720, CPAR2_806730, CPAR2_806780, CPAR2_806920, CPAR2_806940, CPAR2_806960,
CPAR2_807020, CPAR2_807040, CPAR2_807050, CPAR2_807100, CPAR2_807110, CPAR2_807180, CPAR2_807190, CPAR2_807200, CPAR2_807300, CPAR2_807530, CPAR2_807710, CPAR2_807730, CPAR2_807750, CPAR2_807910, CPAR2_807950, CPAR2_808020, CPAR2_808060, CPAR2_808180, CPAR2_808200, CPAR2_808360, CPAR2_808370, CPAR2_808440, CPAR2_808460, CPAR2_808500, CPAR2_808560,
CPAR2_808570, CPAR2_808620, CPAR2_808730, CPAR2_808860, CPAR2_808880, CPAR2_808890, CPAR2_808970, CPAR2_809040, CPR-C1, CUP9, CYC1, ECM331, ECM42, FAV2, FAV3, GAD1, GAL7, GAP2, GAT1, GCV1, GCV2, GDH3, HIP1, HSP60, ICL1,
ILV3, KGD1, KRE1, LEU42, MBF1, MDJ1, MGE1, MLS1, MLT1, NTC1, OYE32, PGA23, PGA30, PGA6, PGA62, PLB3, RHD3, RTA3, SADH, SAP7, SAPP1, SAPP2, SMF12, SOU2, STP4,
THR1, TNA1, XOG1, CPAR2_806060, CPAR2_702660

RNA-seq analysis - WT vs TF Deletion (indirect evidence; PMID 22192698). Strain CLIB214. Condition: Grown in hypoxic conditions. Transcription gene factor deletion. Genes positively regulated (176):
ALS1, CPAR2_100050, CPAR2_100060, CPAR2_100070, CPAR2_100500, CPAR2_100540, CPAR2_100910, CPAR2_101020, CPAR2_101430, CPAR2_101620, CPAR2_101970, CPAR2_102080, CPAR2_102090, CPAR2_102430, CPAR2_102440, CPAR2_102630, CPAR2_103440, CPAR2_103450, CPAR2_103480, CPAR2_103490, CPAR2_103510, CPAR2_103520, CPAR2_104400, CPAR2_104580, CPAR2_104960,
CPAR2_105370, ERG3, CPAR2_105770, CPAR2_105980, CPAR2_106460, CPAR2_106670, CPAR2_106760, CPAR2_106960, CPAR2_107210, CPAR2_107600, CPAR2_108420, CPAR2_108600, CPAR2_108810, CPAR2_109530, CPAR2_109570, CPAR2_109880, CPAR2_109890, CPAR2_110070, CPAR2_110330, CPAR2_201440, ERG2, CPAR2_201730, CPAR2_203050, CPAR2_203090, CPAR2_203690,
CPAR2_204310, CPAR2_204530, CPAR2_204540, CPAR2_205180, CPAR2_205670, CPAR2_206580, CPAR2_206590, CPAR2_207270, CPAR2_207650, CPAR2_207760, CPAR2_207990, CPAR2_208040, CPAR2_208050, CPAR2_208240, CPAR2_209340, CPAR2_209590, CPAR2_209840, CPAR2_210250, CPAR2_210470, CPAR2_210480, CPAR2_210890, CPAR2_210920, CPAR2_212270, CPAR2_212810, CPAR2_212850,
CPAR2_213090, CPAR2_213720, CPAR2_213780, CPAR2_214160, CPAR2_300620, CPAR2_300730, CPAR2_300820, CPAR2_301300, CPAR2_301310, CPAR2_301480, CPAR2_301800, CPAR2_301960, CPAR2_302020, CPAR2_302060, CPAR2_302110, CPAR2_302380, CPAR2_302890, CPAR2_303750, CPAR2_400160, CPAR2_400620, CPAR2_400700, CPAR2_400930, CPAR2_400970, CPAR2_401360, CPAR2_401420,
CPAR2_401630, CPAR2_401730, CPAR2_401740, CPAR2_401900, CPAR2_402400, CPAR2_402410, CPAR2_403210, ALS11, CPAR2_404850, CPAR2_404860, CPAR2_404870, ERG6, CPAR2_405020, CPAR2_405370, CPAR2_405820, CPAR2_405900, CPAR2_406410, CPAR2_406730, ERG9, CPAR2_406890, CPAR2_502880, CPAR2_502970, ERG4, CPAR2_600040, CPAR2_600460,
CPAR2_601370, CPAR2_602990, CPAR2_603130, CPAR2_603390, CPAR2_603790, CPAR2_700540, CPAR2_700580, CPAR2_700840, CPAR2_700890, CPAR2_701180, CPAR2_701270, CPAR2_701400, CPAR2_702300, CPAR2_702440, CPAR2_702810, CPAR2_703300, CPAR2_703370, CPAR2_703960, CPAR2_703970, CPAR2_800800, CPAR2_801030, CPAR2_801290, ERG25, CPAR2_801420, CPAR2_801500,
CPAR2_801560, CPAR2_801930, CPAR2_802790, CPAR2_802800, CPAR2_802950, CPAR2_803560, CPAR2_805540, CPAR2_806080, CPAR2_806120, CPAR2_807000, CPAR2_807250, CPAR2_807450, CPAR2_807930, CPAR2_808040, CPAR2_808170, CPAR2_808540, CPAR2_808740, CapafMp15, ERG11, HIS1, PDR16, RBT1, TYS1, UPC2, URA3,
tL(CAA)3

Microarray analysis - WT vs TF Deletion (indirect evidence; PMID 22192698). Strain CLIB214. Condition: Grown in YPD at atmospheric oxygen for 3.5 h and then transferred to 1% O2 for an additional 2 h. Transcription factor gene deletion. Genes positively regulated (806):
ALS1, ARO3, BAT21, CDC60, CPAR2_100020, CPAR2_100040, CPAR2_100050, CPAR2_100060, CPAR2_100070, CPAR2_100080, CPAR2_100160, CPAR2_100210, CPAR2_100320, CPAR2_100330, CPAR2_100360, CPAR2_100380, CPAR2_100500, CPAR2_100540, CPAR2_100550, CPAR2_100560, CPAR2_100590, CPAR2_100810, CPAR2_100820, CPAR2_100900, CPAR2_100910,
CPAR2_100920, CPAR2_101000, CPAR2_101020, CPAR2_101070, CPAR2_101300, CPAR2_101310, CPAR2_101430, CPAR2_101620, CPAR2_101700, CPAR2_101810, CPAR2_101850, CPAR2_101940, CPAR2_101970, CPAR2_102070, CPAR2_102080, CPAR2_102090, CPAR2_102110, CPAR2_102160, CPAR2_102240, CPAR2_102430, CPAR2_102450, CPAR2_102630, CPAR2_102680, CPAR2_102710, CPAR2_102840,
CPAR2_103010, CPAR2_103150, CPAR2_103230, CPAR2_103350, CPAR2_103390, CPAR2_103400, CPAR2_103440, CPAR2_103450, CPAR2_103480, CPAR2_103490, CPAR2_103500, CPAR2_103510, CPAR2_103520, CPAR2_103700, CPAR2_103850, CPAR2_103950, CPAR2_103960, CPAR2_103970, CPAR2_103980, CPAR2_103990, CPAR2_104050, CPAR2_104190, CPAR2_104240, CPAR2_104260, CPAR2_104370,
CPAR2_104390, CPAR2_104400, CPAR2_104450, CPAR2_104580, CPAR2_104600, CPAR2_104670, CPAR2_104800, CPAR2_104960, CPAR2_105000, CPAR2_105010, CPAR2_105030, CPAR2_105100, CPAR2_105300, CPAR2_105370, CPAR2_105390, CPAR2_105430, ERG3, CPAR2_105560, CPAR2_105570, CPAR2_105610, CPAR2_105680, CPAR2_105770, CPAR2_105800, CPAR2_105890, CPAR2_105940,
CPAR2_105970, CPAR2_105980, CPAR2_106120, CPAR2_106320, CPAR2_106460, CPAR2_106510, CPAR2_106760, SSA2, CPAR2_106960, CPAR2_106980, CPAR2_107130, CPAR2_107190, CPAR2_107210, CPAR2_107330, CPAR2_107410, CPAR2_107470, CPAR2_107520, CPAR2_107560, CPAR2_107600, CPAR2_107780, CPAR2_107950, CPAR2_107960, CPAR2_108000, CPAR2_108030, CPAR2_108080,
CPAR2_108260, CPAR2_108370, CPAR2_108420, CPAR2_108500, CPAR2_108530, CPAR2_108550, CPAR2_108600, CPAR2_108720, CPAR2_108740, CPAR2_108750, CPAR2_108790, CPAR2_108810, CPAR2_108850, CPAR2_109010, CPAR2_109020, CPAR2_109030, CPAR2_109040, CPAR2_109150, CPAR2_109180, CPAR2_109250, CPAR2_109300, CPAR2_109500, CPAR2_109530, CPAR2_109540, CPAR2_109570,
CPAR2_109610, CPAR2_109630, CPAR2_109650, CPAR2_109770, CPAR2_109780, CPAR2_109830, CPAR2_109850, CPAR2_109880, CPAR2_109890, CPAR2_110040, CPAR2_110070, CPAR2_110260, CPAR2_110290, CPAR2_110320, CPAR2_110330, CPAR2_110340, CPAR2_200060, CPAR2_200090, CPAR2_200100, CPAR2_200120, CPAR2_200190, CPAR2_200230, CPAR2_200250, CPAR2_200270, CPAR2_200360,
CPAR2_200440, CPAR2_200500, CPAR2_200720, CPAR2_200800, CPAR2_201310, CPAR2_201360, CPAR2_201440, CPAR2_201460, CPAR2_201470, CPAR2_201480, ERG2, CPAR2_201540, CPAR2_201590, CPAR2_201720, CPAR2_201730, CPAR2_202100, CPAR2_202130, CPAR2_202140, CPAR2_202170, CPAR2_202240, CPAR2_202260, CPAR2_202390, CPAR2_202560, CPAR2_202590, CPAR2_202730,
CPAR2_203030, CPAR2_203090, CPAR2_203150, CPAR2_203160, CPAR2_203270, CPAR2_203550, CPAR2_203560, CPAR2_203570, CPAR2_203790, CPAR2_203960, CPAR2_203970, CPAR2_204030, CPAR2_204070, CPAR2_204080, CPAR2_204220, CPAR2_204260, CPAR2_204540, CPAR2_204620, CPAR2_204650, CPAR2_204690, CPAR2_204710, CPAR2_204830, CPAR2_204870, CPAR2_204900, CPAR2_205100,
CPAR2_205170, CPAR2_205180, CPAR2_205220, CPAR2_205230, CPAR2_205310, CPAR2_205420, CPAR2_205620, CPAR2_205670, CPAR2_205810, CPAR2_205890, CPAR2_205910, CPAR2_206060, CPAR2_206200, CPAR2_206220, CPAR2_206270, CPAR2_206340, CPAR2_206380, CPAR2_206400, CPAR2_206410, CPAR2_206510, CPAR2_206580, CPAR2_206590, CPAR2_206700, CPAR2_206780, CPAR2_207140,
CPAR2_207260, CPAR2_207270, CPAR2_207320, CPAR2_207390, CPAR2_207460, CPAR2_207530, CPAR2_207550, CPAR2_207650, CPAR2_207720, CPAR2_207760, CPAR2_207930, CPAR2_207990, CPAR2_208010, CPAR2_208120, CPAR2_208240, CPAR2_208260, CPAR2_208390, CPAR2_208400, CPAR2_208430, CPAR2_208840, CPAR2_208970, CPAR2_209120, CPAR2_209240, CPAR2_209310, CPAR2_209360,
CPAR2_209410, CPAR2_209530, CPAR2_209730, CPAR2_209780, CPAR2_209840, CPAR2_210000, CPAR2_210140, CPAR2_210180, CPAR2_210270, CPAR2_210420, CPAR2_210470, CPAR2_210480, CPAR2_210510, CPAR2_210520, CPAR2_210650, CPAR2_210740, CPAR2_210820, CPAR2_210870, CPAR2_210890, CPAR2_210920, CPAR2_210970, CPAR2_211150, CPAR2_211210, CPAR2_211630, CPAR2_211730,
CPAR2_211750, CPAR2_211820, CPAR2_211830, CPAR2_211860, CPAR2_212160, CPAR2_212170, CPAR2_212250, CPAR2_212260, CPAR2_212270, CPAR2_212500, CPAR2_212590, CPAR2_212630, CPAR2_212690, CPAR2_212810, CPAR2_212820, CPAR2_212850, CPAR2_212880, CPAR2_213000, CPAR2_213090, CPAR2_213200, CPAR2_213430, CPAR2_213450, NDT80, CPAR2_213710, CPAR2_213720,
CPAR2_213750, CPAR2_213920, CPAR2_214130, CPAR2_214160, CPAR2_300020, CPAR2_300060, CPAR2_300090, CPAR2_300160, CPAR2_300170, CPAR2_300240, CPAR2_300270, CPAR2_300280, CPAR2_300300, CPAR2_300390, CPAR2_300430, CPAR2_300590, CPAR2_300620, CPAR2_300680, CPAR2_300730, CPAR2_300750, CPAR2_300780, CPAR2_300820, CPAR2_300850, CPAR2_300860, CPAR2_300870,
CPAR2_301300, CPAR2_301310, CPAR2_301330, CPAR2_301350, CPAR2_301390, CPAR2_301400, CPAR2_301410, CPAR2_301490, CPAR2_301500, CPAR2_301650, CPAR2_301670, CPAR2_301700, CPAR2_301800, CPAR2_301810, CPAR2_301950, CPAR2_301960, CPAR2_302020, CPAR2_302030, CPAR2_302060, CPAR2_302100, CPAR2_302110, CPAR2_302160, CPAR2_302290, CPAR2_302370, CPAR2_302380,
CPAR2_302390, CPAR2_302430, CPAR2_302440, CPAR2_302590, CPAR2_302800, CPAR2_302860, CPAR2_302890, CPAR2_303350, CPAR2_303760, CPAR2_303770, CPAR2_303890, CPAR2_304240, CPAR2_304310, CPAR2_304350, CDR1B, CPAR2_400060, CPAR2_400170, CPAR2_400220, CPAR2_400380, CPAR2_400390, CPAR2_400490, CPAR2_400570, CPAR2_400580, CPAR2_400590, CPAR2_400620,
CPAR2_400650, CPAR2_400700, CPAR2_400710, CPAR2_400750, CPAR2_400770, CPAR2_400920, CPAR2_400950, CPAR2_400960, CPAR2_400970, CPAR2_400980, CPAR2_401010, CPAR2_401050, CPAR2_401220, CPAR2_401420, CPAR2_401450, CPAR2_401470, CPAR2_401520, CPAR2_401540, CPAR2_401550, CPAR2_401610, CPAR2_401620, CPAR2_401630, CPAR2_401720, CPAR2_401730, CPAR2_401740,
CPAR2_401800, CPAR2_401810, CPAR2_401900, CPAR2_401950, CPAR2_402090, CPAR2_402110, CPAR2_402130, CPAR2_402180, CPAR2_402200, CPAR2_402250, CPAR2_402350, CPAR2_402400, CPAR2_402440, CPAR2_402450, CPAR2_402620, CPAR2_402640, CPAR2_402700, CPAR2_402820, CPAR2_403210, CPAR2_403420, CPAR2_403690, CPAR2_403720, CPAR2_403730, CPAR2_403860, CPAR2_403990,
CPAR2_404000, CPAR2_404010, CPAR2_404160, CPAR2_404220, CPAR2_404270, CPAR2_404290, CPAR2_404300, CPAR2_404370, CPAR2_404380, CPAR2_404450, CPAR2_404480, CPAR2_404730, ALS11, CPAR2_404810, CPAR2_404850, CPAR2_404860, CPAR2_404870, CPAR2_404880, CPAR2_404890, CPAR2_404960, CPAR2_404990, ERG6, CPAR2_405020, CPAR2_405100, CPAR2_405260,
CPAR2_405330, CPAR2_405360, CPAR2_405370, CPAR2_405390, CPAR2_405450, CPAR2_405500, CPAR2_405730, CPAR2_405810, CPAR2_405820, CPAR2_405900, CPAR2_405910, CPAR2_405920, CPAR2_405940, CPAR2_405980, CPAR2_406020, CPAR2_406070, CPAR2_406080, CPAR2_406150, CPAR2_406400, CPAR2_406410, CPAR2_406420, OSC1, CPAR2_406560, CPAR2_406650, CPAR2_406660,
CPAR2_406670, CPAR2_406720, CPAR2_406730, CPAR2_406750, ERG9, CPAR2_406800, CPAR2_406920, CPAR2_407070, CPAR2_407080, CPAR2_407170, CPAR2_407600, CPAR2_407660, CPAR2_407770, CPAR2_407890, CPAR2_407940, CPAR2_500090, CPAR2_500190, CPAR2_500240, CPAR2_500260, CPAR2_500420, CPAR2_500630, CPAR2_500680, CPAR2_500800, CPAR2_500830, CPAR2_500850,
CPAR2_500950, CPAR2_500960, CPAR2_501080, CPAR2_501580, CPAR2_501710, CPAR2_501750, CPAR2_501820, CPAR2_501920, CPAR2_501990, CPAR2_502030, CPAR2_502100, CPAR2_502110, CHT2, CPAR2_502220, CPAR2_502240, CPAR2_502300, CPAR2_502340, CPAR2_502690, CPAR2_502700, CPAR2_502970, ERG4, CPAR2_502990, CPAR2_503000, CPAR2_503160, CPAR2_503300,
CPAR2_503330, CPAR2_503340, CPAR2_503730, CPAR2_503760, CPAR2_503910, CPAR2_503920, CPAR2_503990, CPAR2_504000, CPAR2_504070, CPAR2_504190, CPAR2_504200, CPAR2_600040, CPAR2_600110, CPAR2_600240, CPAR2_600250, CPAR2_600300, CPAR2_600320, CPAR2_600360, CPAR2_600460, CPAR2_600490, CPAR2_600620, CPAR2_600730, CPAR2_600750, CPAR2_600890, CPAR2_601280,
CPAR2_601300, CPAR2_601310, CPAR2_601330, CPAR2_601340, CPAR2_601430, CPAR2_601770, CPAR2_601830, CPAR2_601900, CPAR2_601980, CPAR2_602050, CPAR2_602070, CPAR2_602210, CPAR2_602430, CPAR2_602460, CPAR2_602530, CPAR2_602550, CPAR2_602600, CPAR2_602640, MDR1B, CPAR2_603130, CPAR2_603240, CPAR2_603390, CPAR2_603420, CPAR2_603460, CPAR2_603490,
CPAR2_603570, CPAR2_603590, CPAR2_603610, FAD2, CPAR2_700300, CPAR2_700330, CPAR2_700460, CPAR2_700500, CPAR2_700510, CPAR2_700530, CPAR2_700540, CPAR2_700580, CPAR2_700590, CPAR2_700630, CPAR2_700660, CPAR2_700760, CPAR2_700820, CPAR2_700830, CPAR2_700890, CPAR2_701270, CPAR2_701300, CPAR2_701340, CPAR2_701400, CPAR2_701410, CPAR2_701440,
CPAR2_701500, CPAR2_702140, CPAR2_702160, CPAR2_702220, CPAR2_702300, CPAR2_702440, CPAR2_702560, CPAR2_702580, CPAR2_702810, CPAR2_702920, CPAR2_703030, CPAR2_703040, CPAR2_703140, CPAR2_703220, CPAR2_703300, CPAR2_703340, CPAR2_703370, CPAR2_703460, CPAR2_703870, CPAR2_703910, CPAR2_703960, CPAR2_703970, CPAR2_703980, CPAR2_704010, CPAR2_704090,
CPAR2_704100, CPAR2_704200, CPAR2_800050, CPAR2_800060, CPAR2_800230, CPAR2_800250, CPAR2_800430, CPAR2_800450, CPAR2_800680, CPAR2_800740, CPAR2_800800, CPAR2_800830, CPAR2_800840, CPAR2_800900, CPAR2_801020, CPAR2_801030, CPAR2_801180, CPAR2_801220, CPAR2_801230, CPAR2_801240, CPAR2_801250, CPAR2_801350, CPAR2_801380, CPAR2_801400, ERG25,
CPAR2_801420, CPAR2_801470, CPAR2_801500, CPAR2_801560, CPAR2_801590, CPAR2_801630, CPAR2_801890, CPAR2_801960, CPAR2_802050, CPAR2_802070, CPAR2_802180, CPAR2_802200, CPAR2_802240, CPAR2_802400, CPAR2_802580, CPAR2_802590, CPAR2_802680, CPAR2_802730, CPAR2_802780, CPAR2_802790, CPAR2_802800, CPAR2_803120, CPAR2_803180, CPAR2_803400, CPAR2_803410,
CPAR2_803520, CPAR2_803530, CPAR2_803560, CPAR2_803680, CPAR2_803970, CPAR2_803990, CPAR2_804080, CPAR2_804140, CPAR2_804370, CPAR2_804380, CPAR2_804450, CPAR2_804630, CPAR2_804670, CPAR2_804800, CPAR2_804830, CPAR2_804870, CPAR2_804900, CPAR2_804910, CPAR2_804970, CPAR2_805080, CPAR2_805160, CPAR2_805270, CPAR2_805300, CPAR2_805380, CPAR2_805540,
CPAR2_805660, CPAR2_805740, CPAR2_805840, CPAR2_805870, CPAR2_805950, CPAR2_805970, CPAR2_806080, CPAR2_806100, CPAR2_806110, CPAR2_806120, CPAR2_806270, CPAR2_806320, CPAR2_806350, CPAR2_806360, CPAR2_806580, CPAR2_806600, CPAR2_806740, CPAR2_806750, CPAR2_806790, CPAR2_806810, CPAR2_807000, CPAR2_807250, CPAR2_807280, CPAR2_807450, CPAR2_807560,
CPAR2_807570, CPAR2_807790, CPAR2_807810, CPAR2_807930, CPAR2_808030, CPAR2_808040, CPAR2_808080, CPAR2_808100, CPAR2_808160, CPAR2_808170, CPAR2_808240, CPAR2_808490, CPAR2_808530, CPAR2_808540, CPAR2_808550, CPAR2_808610, CPAR2_808660, CPAR2_808680, CPAR2_808710, CPAR2_808720, CPAR2_808740, CPAR2_808750, CPAR2_808760, CPAR2_808770, CPAR2_808930,
CPR-C2, DED81, EFH1, ERG11, FET3, FTR1, GCD11, HAM1, HIS1, ILS1, ILV1, ILV6, KAR2, KGD2, LAG1, LEU4, MIS12, NCE103, PDI1, PDR16, PHO15, PMA1, PRO1, REI1, RPA190,
SUP35, TYS1, UPC2, URA3, YWP1, CPAR2_300010

RNA-seq analysis - WT vs TF Deletion (indirect evidence; PMID 22192698). Strain CLIB214. Condition: Grown in hypoxic conditions. Transcription gene factor deletion. Genes negatively regulated (142):
CPAR2_100090, CPAR2_100780, CPAR2_101170, CPAR2_101180, CPAR2_101510, CPAR2_101520, CPAR2_101770, CPAR2_102130, CPAR2_102210, SAP9, CPAR2_102640, CPAR2_102750, CPAR2_103620, CPAR2_103650, CPAR2_103940, CPAR2_104830, CPAR2_106900, CPAR2_107460, CPAR2_107920, CPAR2_108270, CPAR2_108460, CPAR2_109190, CPAR2_109210, PHR2, CPAR2_110190,
PGA1, CPAR2_201010, CPAR2_201370, CPAR2_201510, CPAR2_201560, CPAR2_201930, CPAR2_201990, CPAR2_203580, CPAR2_203880, CPAR2_203940, CPAR2_204630, CPAR2_205070, CPAR2_205290, CPAR2_206000, CPAR2_206560, CPAR2_206570, CPAR2_206850, CPAR2_206910, CPAR2_207180, CPAR2_207630, CPAR2_207790, CPAR2_207810, CPAR2_207830, CPAR2_207860, CPAR2_208140,
CPAR2_209670, CPAR2_209770, CPAR2_210310, CPAR2_210360, CPAR2_210670, CPAR2_211420, CPAR2_211640, CPAR2_212110, CPAR2_213050, CPAR2_213530, CPAR2_213840, CPAR2_300610, CPAR2_300790, CPAR2_301440, CPAR2_302170, CPAR2_302555, CPAR2_303840, CPAR2_400250, CPAR2_400410, CRH11, CPAR2_401500, CPAR2_402810, CPAR2_403470, CPAR2_403960, CPAR2_405000,
CPAR2_405140, CPAR2_405190, CPAR2_405400, CPAR2_405640, CPAR2_406160, CPAR2_406540, CPAR2_407190, CPAR2_407710, CPAR2_407870, CPAR2_500620, CPAR2_500870, SAP10, CPAR2_501070, CPAR2_502070, CPAR2_503860, CPAR2_600260, CPAR2_600660, CPAR2_601130, CPAR2_601540, CPAR2_601550, CPAR2_601710, CPAR2_602830, CPAR2_603040, CPAR2_603050, CPAR2_603100,
CPAR2_700340, CPAR2_700420, CPAR2_700780, CPAR2_700960, CPAR2_701000, CPAR2_701490, CPAR2_701740, CPAR2_702120, CPAR2_702620, CPAR2_702680, CPAR2_702700, CPAR2_704070, CPAR2_704080, CPAR2_801200, CPAR2_803450, CPAR2_803750, CPAR2_804560, CPAR2_805040, CPAR2_805930, CPAR2_806310, PIR1, CPAR2_806780, CPAR2_806920, CPAR2_807040, CPAR2_807110,
CPAR2_807320, CPAR2_807510, CPAR2_807590, CPAR2_807730, CPAR2_808250, CPAR2_808370, CPAR2_808570, CPAR2_808860, FAV2, FAV3, GDH3, HSP60, PCL1, PGA23, PGA30, RHD3, SMF12
